ON 01910
organism not stated, Comparative Toxicogenomics Database, MeSH C507134

ON 01910 results in decreased activity of protein:
- PLK1 (PMID 23658603)

Effects on cell and tissue processes:
- ON 01910 results in decreased tubulin complex assembly (PMID 25316768)
